Regulated entity: CDR2
Type: protein
Organism: Homo sapiens
Identifier: Q01850
Protein name: Cerebellar degeneration-related protein 2

Curated causal relations that act on it:
1. APC-c (complex: CDC27, CDC16, CDC26, ANAPC13, ANAPC1, ANAPC11, CDC23, ANAPC7, ANAPC5, ANAPC4, ANAPC2, ANAPC10) destabilizes CDR2 by ubiquitination.
  Evidence (PMID 20383333): Here we find that cdr2 is cell cycle regulated in tumor cells with protein levels peaking in mitosis. As cells exit mitosis, cdr2 is ubiquitinated by the anaphase promoting complex/cyclosome (APC/C) and rapidly degraded by the proteasome. Previously we showed that cdr2 binds to the oncogene c-myc, and here we extend this observation to show that cdr2 and c-myc interact to synergistically regulate c-myc-dependent transcription during passage through mitosis.